Curated chemical-gene interactions, Comparative Toxicogenomics Database
Organism: Canis lupus familiaris

Effects on cell and tissue processes:
- [the compound co-treated with Dimenhydrinate] results in increased regulation of heart rate, in Heart (PMID 235268)

Compound: Pyridoxine (MeSH D011736)
